# UNG
Type: protein
Organism: Homo sapiens
Identifier: P13051
Protein name: Uracil-DNA glycosylase

Targets:
- UNG up-regulates Base-excision_repair (phenotype) (indirect). PMID 23545420
- UNG up-regulates DNA_repair (phenotype) (indirect). PMID 27875297
- UNG destabilizes 5-fluorouracil (chemical) by chemical modification. PMID 27875297